indole-3-acetate inactivation IX

Organisms with evidence: Zea mays, Zea mays
Source: PlantCyc 17.0

Reactions in order:
1. UDP-α-D-glucose + (indol-3-yl)acetate => 1-O-(indol-3-ylacetyl)-β-D-glucose + UDP (EC 2.4.1.121; 2.4.1.121-RXN)
   enzyme: Glyma.14G198100 [Glycine max], encoded by Glyma.14G198100
   enzyme: indole-3-acetic acid glucosyltransferase [Arabidopsis thaliana], encoded by UGT74D1 (AT2G31750)
   enzyme: UDP-glucose:indole-3-acetate b-D-glucosyltransferase [Zea mays], encoded by iaglu; inhibited by a phosphatidylethanolamine, 2,4-dichlorophenoxyacetate, a 1-phosphatidyl-1D-myo-inositol, N-β-D-glucosyl-(indol-3-yl)acetate, pyrophosphate, trans-zeatin, a phosphatidate, UDP; evidence: PMID 11537439. Note: The enzyme has stringent substrate specificity for both the sugar donor (UDP-glucose) and acceptor (IAA). ADP, CDP, or GDP-glucose cannot be used as a sugar donor, nor does UDP-galactose or UDP-xylose. Substrates having similar chemical structure as IAA, such as coumaric acid, cannot be used as the glucose acceptor.
   enzyme: Glyma.10G262700 [Glycine max], encoded by Glyma.10G262700
   enzyme: Glyma.17G166500 [Glycine max], encoded by Glyma.17G166500
   enzyme: Glyma.02G231000 [Glycine max], encoded by Glyma.02G231000
   enzyme: indole-3-acetic acid glucosyltransferase [Arabidopsis thaliana], encoded by UGT84B1 (AT2G23260); evidence: PMID 12445128, 11042207. Note: Out of 10 putative UDP-glucosyltransferases from the Arabidopsis genome, only UGT84B1 showed high activity towards IAA in an in-vitro assay using purified recombinant proteins. This protein was also shown to be able to catalyze the glucosylation of the naturally-occuring 2-cis-abscisate, as well as its 'unnatural' counterpart: (-)-ABA. The significance of the dual glucosylation of this enzyme remains uncertain. When constitutively overexpressed in planta the UGT84B1 gene was shown to be able to disturb IAA homeostasis [PMID 11042207, 12445128].
2. myo-inositol + 1-O-(indol-3-ylacetyl)-β-D-glucose => 1D-1-O-(indol-3-yl)acetyl-myo-inositol + β-D-glucopyranose (EC 2.3.1.72; 2.3.1.72-RXN)
   enzyme: indole-3-acetyl-β-1-D-glucoside:myo-inositol indoleacetyltransferase [Zea mays], gene not recorded (protein IAA-myo-inositol synthase)
3. UDP-β-L-arabinopyranose + 1D-1-O-(indol-3-yl)acetyl-myo-inositol => H+ + UDP + (indol-3-yl)acetyl-myo-inositol L-arabinoside (EC 2.4.2.34; 2.4.2.34-RXN)
   no enzyme is linked to this step in the database
4. UDP-α-D-galactose + 1D-1-O-(indol-3-yl)acetyl-myo-inositol => H+ + 5-O-(indol-3-ylacetyl-myo-inositol) D-galactoside + UDP (EC 2.4.1.156; 2.4.1.156-RXN)
   enzyme: UDP-galactose:indol-3-ylacetyl-myo-inositol 5-O-D-galactosyltransferase [Zea mays], gene not recorded (protein indol-3-ylacetyl-myo-inositol galactoside synthase)
   follows step 2

Genes (7): Glyma.14G198100, UGT74D1, iaglu, Glyma.10G262700, Glyma.17G166500, Glyma.02G231000, UGT84B1

Identifier: PWY-1741
Pathway class: Indole-3-acetate Inactivation
Part of: superpathway of indole-3-acetate conjugate biosynthesis
Expected taxonomic range: Embryophyta
References: PMID 12228361, 8085154, 11537438, 11537439, 11537469

Summary:
There are two types of IAA conjugates: ester and amide conjugates. The ester conjugates are formed with sugars or polyols through an oxygen bridge, whereas the amide conjugates are formed with amino acids or polypeptides through an amide bond. The content of conjugates varies among different plants. The majority of IAA conjugates in maize endosperm are ester conjugates, whereas Arabidopsis leaves contain mainly amide conjugates. IAA conjugates play important roles in IAA homeostasis. They could serve as either intermediates for further degradation, or storage forms for the free IAA. Both ester and amide conjugates have been reported converted back to free IAA by hydrolysis. The biosynthetic pathway of IAA conjugates was best studied in maize endosperm. The first reaction of the pathway, which is energetically unfavorable, is coupled with the next energetically favorable reaction to drive the pathway. Thus maize kernels contain small amounts conjugates of IAA and glucose. The IAA and myo-inositol conjugate can be further glycosylated as shown here.
